MetaCyc pathway class: Steroid Degradation

ModelSEED biochemistry holds 100 reactions in this class.

Broader classes: Fatty Acid and Lipid Degradation; Degradation/Utilization/Assimilation

Narrower classes: Bile Acid Degradation; Cholesterol Degradation

Pathways whose reactions all fall in this class (10):
- androstenedione degradation (27 reactions)
- bile acids degradation (23 reactions)
- cholesterol degradation to androstenedione I (cholesterol oxidase) (20 reactions)
- cholesterol degradation to androstenedione II (cholesterol dehydrogenase) (25 reactions)
- glycocholate metabolism (bacteria) (7 reactions)
- sitosterol degradation to androstenedione (18 reactions)
- superpathway of cholesterol degradation I (cholesterol oxidase) (47 reactions)
- superpathway of cholesterol degradation II (cholesterol dehydrogenase) (52 reactions)
- superpathway of testosterone and androsterone degradation (35 reactions)
- testosterone and androsterone degradation to androstendione (8 reactions)